Nafenopin
Homo sapiens, Comparative Toxicogenomics Database, MeSH D009255

Nafenopin results in increased activity of protein:
- PPARA (PMID 18079279)

Interactions in context:
- [Nafenopin results in increased activity of PPARA protein] which results in increased expression of CYP4A6 mRNA (PMID 7684926)
- aroclor 1260 inhibits the reaction [Nafenopin results in increased activity of PPARA protein] (PMID 24812009)
- Okadaic Acid inhibits the reaction [Nafenopin results in increased activity of PPARA protein] (PMID 18079279)
